Organism: Homo sapiens
Source: DisGeNet, disease

Members (8):
- CRIPTO, GAS1, GLI2, NODAL, SHH, SIX3, TGIF1, TWSG1

Category: Arhinencephaly